Complex: Membrane-associated multicomponent signaling complex, anti-CD40 stimulated (Cd40, Ikbkg, Map3k1, Traf2, Ube2n)
Organism: Mus musculus
Source: CORUM 5.0

Subunits:
Cd40
Ikbkg
Map3k1
Traf2
Ube2n